Biosynthesis of griseusin in Streptomyces sp. CA-256286

Organism: Streptomyces sp. CA-256286 (NCBI taxon 2801033)
Biosynthetic class: PKS
Locus: CP071044.1, positions 828898-868146. Evidence linking the locus to the compound: Gene expression correlated with compound production
Annotation: completeness unknown, quality questionable.

Compounds
griseusin

Genes, in cluster order
JHY03_06920 (QTA30576.1; 450 aa, + strand): adenosylmethionine--8-amino-7-oxononanoate transaminase. predicted role: biosynthetic, additional; domain order Aminotran_3
JHY03_06930 (QTA30577.1; 231 aa, + strand): ATP-dependent dethiobiotin synthetase BioD
JHY03_06940 (QTA30578.1; 228 aa, + strand): class I SAM-dependent methyltransferase. predicted role: biosynthetic, additional
JHY03_06950 (QTA30579.1; 123 aa, - strand): hypothetical protein
JHY03_06960 (QTA30580.1; 75 aa, - strand): toxin-antitoxin system HicB family antitoxin
JHY03_06970 (QTA30581.1; 141 aa, + strand): GNAT family N-acetyltransferase
JHY03_06980 (QTA30582.1; 445 aa, + strand): HlyC/CorC family transporter. predicted role: other
JHY03_06990 (QTA30583.1; 339 aa, + strand): HlyC/CorC family transporter. predicted role: other
JHY03_07000 (QTA30584.1; 301 aa, + strand): SGNH/GDSL hydrolase family protein
rfbB (JHY03_07010, QTA30585.1; 332 aa, - strand): dTDP-glucose 4,6-dehydratase. predicted role: biosynthetic, additional; domain order NAD_binding_4
JHY03_07020 (QTA30586.1; 276 aa, - strand): transcriptional regulator. predicted role: regulatory
JHY03_07030 (QTA30587.1; 391 aa, - strand): DegT/DnrJ/EryC1/StrS family aminotransferase. predicted role: biosynthetic, additional; domain order Aminotran_5
JHY03_07040 (QTA30588.1; 261 aa, + strand): SDR family NAD(P)-dependent oxidoreductase. predicted role: biosynthetic, additional; domain order PKS_KR
JHY03_07050 (QTA30589.1; 315 aa, + strand): actinorhodin polyketide synthase bifunctional cyclase/dehydratase. predicted role: biosynthetic, additional; domain order Polyketide_cyc2 - Polyketide_cyc2
JHY03_07060 (QTA30590.1; 281 aa, + strand): short chain dehydrogenase. predicted role: biosynthetic, additional; domain order PKS_KR
JHY03_07070 (QTA30591.1; 388 aa, - strand): acyltransferase. predicted role: biosynthetic, additional
hcaB_1 (JHY03_07080, QTA30592.1; 271 aa, - strand): 3-phenylpropionate-dihydrodiol/cinnamic acid-dihydrodiol dehydrogenase. predicted role: biosynthetic, additional; domain order PKS_KR; EC 1.3.1.87
JHY03_07090 (QTA30593.1; 355 aa, - strand): luciferase family protein. predicted role: other
JHY03_07100 (QTA30594.1; 152 aa, - strand): nuclear transport factor 2 family protein
JHY03_07110 (QTA30595.1; 381 aa, - strand): hydrolase. predicted role: biosynthetic, additional; domains Acyl-CoA_dh_N
JHY03_07120 (QTA30596.1; 261 aa, - strand): regulatory protein. predicted role: regulatory
JHY03_07130 (QTA30597.1; 302 aa, + strand): cyclase. predicted role: biosynthetic, additional
rfbH (JHY03_07140, QTA30598.1; 439 aa, - strand): lipopolysaccharide biosynthesis protein RfbH. predicted role: biosynthetic, additional; domains DegT_DnrJ_EryC1
JHY03_07150 (QTA30599.1; 351 aa, - strand): Gfo/Idh/MocA family oxidoreductase. predicted role: biosynthetic, additional
JHY03_07160 (QTA30600.1; 450 aa, - strand): NDP-hexose 2,3-dehydratase
JHY03_07170 (QTA30601.1; 224 aa, - strand): hypothetical protein. predicted role: biosynthetic, additional
JHY03_07180 (QTA30602.1; 196 aa, - strand): NADPH-dependent oxidoreductase
JHY03_07190 (QTA30603.1; 259 aa, + strand): thioesterase. predicted role: biosynthetic, additional; domain order Thioesterase
JHY03_07200 (QTA30604.1; 421 aa, + strand): beta-ketoacyl-[acyl-carrier-protein] synthase family protein. predicted role: biosynthetic; domain order PKS_KS(Iterative-KS)
JHY03_07210 (QTA30605.1; 418 aa, + strand): ketosynthase chain-length factor. predicted role: biosynthetic; domain order PKS_KS(Iterative-KS)
JHY03_07220 (QTA30606.1; 90 aa, + strand): acyl carrier protein. predicted role: biosynthetic, additional; domain order ACP
JHY03_07230 (QTA30607.1; 325 aa, + strand): actinorhodin polyketide synthase bifunctional cyclase/dehydratase. predicted role: biosynthetic, additional; domain order Polyketide_cyc2 - Polyketide_cyc2
rfbA (JHY03_07240, QTA30608.1; 333 aa, - strand): glucose-1-phosphate thymidylyltransferase. predicted role: biosynthetic, additional; domains NTP_transf_3
desVI (JHY03_07250, QTA30609.1; 236 aa, + strand): dTDP-3-amino-3,4, 6-trideoxy-alpha-D-glucopyranose. predicted role: biosynthetic, additional; EC 2.1.1.234
JHY03_07260 (QTA30610.1; 352 aa, + strand): hypothetical protein
JHY03_07270 (QTA30611.1; 385 aa, + strand): glycosyl transferase family protein. predicted role: biosynthetic, additional; domains MGT
JHY03_07280 (QTA30612.1; 244 aa, + strand): sorbitol utilization protein SOU2. predicted role: biosynthetic, additional; domain order PKS_KR; EC 1.1.-.-
JHY03_07290 (QTA30613.1; 464 aa, - strand): export protein. predicted role: transport
qor (JHY03_07300, QTA30614.1; 326 aa, - strand): NADPH:quinone reductase-dependent oxidoreductase. predicted role: biosynthetic, additional; domain order PKS_ER

References: PMID 34770989, doi:10.3390/molecules26216580